Pathway figure: Pentose phosphate pathway (dotted lines) and associated metabolic pathways (solid lines)
Paper: Effect of siRNA-mediated gene silencing of transketolase on A549 lung cancer cells. Huan Lu, et al. Oncol Lett. 2017 Nov;14(5):5906-5912. PMC5661397, F6
Possible Homo sapiens genes, matched automatically to the figure's text: AR, SORD, TKT, PRPS1

Caption: Pentose phosphate pathway (dotted lines) and associated metabolic pathways (solid lines). TKT, transketolase; TAL, transaldolase; G6PDH, glucose-6-phosphate dehydrogenase; HK, hexokinase; AR, aldose reductase; SORD, sorbitol dehydrogenase; Glc, glucose; G6P, glucose 6-phosphate; F6P, fructose 6-phosphate; R5P, ribose 5-phosphate; G3P, glyceraldehyde 3-phosphate; E4P, erythrose 4-phosphate; S7P, sedoheptulose 7-phosphate; X5P, xylulose 5-phosphate; R5P', ribulose 5-phosphate; NADP, nicotinamide-adenine dinucleotide phosphate; NADPH, reduced NADP; PRPS1, phosphoribosyl pyrophosphate synthetase 1.
